# gig, gigas (Drosophila melanogaster)

Lipid-related gene in the LIPID MAPS Proteome Database (LMP008951). Gene ID 40201. UniProt Q9VW83, M9PD17.

Synonyms: 6975; C1; CG6975; Dmel\CG6975; dTsc2; dTSC2; Gigas; gig Tsc2; l(3)109; ME 109; tsc2; Tsc2; TSC2; Tsc2/gig
Map Location: 76F2-76F2
GO function: kinase binding (IPI); Ras GTPase activator activity (IDA)
GO process: cellular response to DNA damage stimulus (IMP); cellular response to hypoxia (IMP); determination of adult lifespan (IMP); larval midgut histolysis (IGI); lateral inhibition (IMP); lipid metabolic process (IGI); negative regulation of cell growth (IMP); negative regulation of cell proliferation (IGI); negative regulation of cell size (IMP); negative regulation of insulin receptor signaling pathway (IGI); negative regulation of organ growth (IGI); negative regulation of protein kinase B signaling (IBA); negative regulation of synaptic growth at neuromuscular junction (IMP); negative regulation of TOR signaling (IBA); negative regulation of Wnt signaling pathway (IBA); oogenesis (IMP); phagocytosis (IMP); positive regulation of autophagy (IMP); positive regulation of protein phosphorylation (IDA); positive regulation of Ras GTPase activity (IDA); regulation of cell cycle (IMP); regulation of phosphorylation (IDA); response to nutrient (IMP); signal transduction (IGI); TORC1 signaling (IMP)
GO component: TSC1-TSC2 complex (IPI)
Domains: Armadillo-type fold; Rap_GAP_dom; Tuberin; Tuberin-type_domain; Tuberin_N